Reaction class: N4y-N5x:C1a-*:C8x+C8y-C8x+C8y
KEGG reaction class RC00333 (atom-type changes at the reaction centre, the different atoms and the matched atoms)

[Substrate-product pairs]
  L-Histidine / N(pi)-Methyl-L-histidine
  Carnosine / beta-Alanyl-N(pi)-methyl-L-histidine
  tRNA containing N1-methyladenine / tRNA adenine

[Reactions]
  S-Adenosyl-L-methionine + tRNA adenine <=> S-Adenosyl-L-homocysteine + tRNA containing N1-methyladenine (R00596)
  L-Histidine + S-Adenosyl-L-methionine <=> N(pi)-Methyl-L-histidine + S-Adenosyl-L-homocysteine (R01159)
  S-Adenosyl-L-methionine + Carnosine <=> S-Adenosyl-L-homocysteine + beta-Alanyl-N(pi)-methyl-L-histidine (R02144)

[Pathways]
  Histidine metabolism (rn00340)
  Metabolic pathways (rn01100)

[Orthologs]
  carnosine N-methyltransferase [EC:2.1.1.22] (K19787)
  carnosine N-methyltransferase [EC:2.1.1.22] (K22437)
